Regulon: SdhR regulon
Organism: Dechloromonas aromatica RCB
Source: RegPrecise 3
Regulator type: Transcription factor
Size: 16 genes in 5 operons
Method: comparative genomics reconstruction; positions are relative to the first gene's start codon
Biological process: Tricarboxylic acid cycle
Regulator family: GntR/Others
Regulator locus tag: Daro_2866
Regulog: SdhR - Various betaproteobacteria

Regulated operons:
Operon aceA
  Site: TCTTATGTCTTATATAAGACTATTGC at -127 (score 6.4)
  aceA (Daro_3098): Isocitrate lyase (EC 4.1.3.1)
Operon COG1024
  Site: TATTATATCTTATAGAAGACATGGCA at -81 (score 6.3)
  COG1024 (Daro_4012): Enoyl-CoA hydratase (EC 4.2.1.17)
Operon mdh-citE
  Site: AAAGTTGTCTTATATAAGACATATGA at -160 (score 7)
  mdh (Daro_2867): Malate dehydrogenase (EC 1.1.1.37)
  citE (Daro_2868): Citrate lyase beta chain (EC 4.1.3.6)
Operon sdhR-sdhC-sdhD-sdhA-sdhB-COG2938-gltA-odhA-sucB-lpdA
  Site: TCATATGTCTTATATAAGACAACTTT at -66 (score 7)
  sdhR (Daro_2866): Transcriptional regulator of TCA cycle, GntR family
  sdhC (Daro_2865): Succinate dehydrogenase cytochrome b-556 subunit
  sdhD (Daro_2864): Succinate dehydrogenase, hydrophobic subunit, cytochrome b556
  sdhA (Daro_2863): Succinate dehydrogenase flavoprotein subunit (EC 1.3.99.1)
  sdhB (Daro_2862): Succinate dehydrogenase iron-sulfur protein (EC 1.3.99.1)
  COG2938 (Daro_2861): succinate dehydrogenase iron-sulfur subunit
  gltA (Daro_2860): Citrate synthase (si) (EC 2.3.3.1)
  odhA (Daro_2859): 2-oxoglutarate dehydrogenase E1 component (EC 1.2.4.2)
  sucB (Daro_2858): Dihydrolipoamide succinyltransferase component (E2) of 2-oxoglutarate dehydrogenase complex (EC 2.3.1.61)
  lpdA (Daro_2857): Dihydrolipoamide dehydrogenase of 2-oxoglutarate dehydrogenase (EC 1.8.1.4)
Operon PF04341-actP
  Site: TGCCATGTCTTCTATAAGATATAATA at -71 (score 6.3)
  PF04341 (Daro_4011): Putative membrane protein DUF485, clustering with ActP
  actP (Daro_4010): Acetate permease ActP (cation/acetate symporter)
